MNXR198368: ent-atiserene synthase

Reaction: diphosphate (MNXM11) + ent-atiserene (MNXM1372167) = ent-copalyl diphosphate (MNXM720)
Mass and charge balanced.
Compounds:
- diphosphate (MNXM11; chebi:33019), HO7P2, charge -3, SMILES [H]OP(=O)([O-])OP(=O)([O-])[O-]
- ent-atiserene (MNXM1372167; seedM:cpd32280), C20H32, charge 0, SMILES C=C1CC23CCC1C[C@H]2[C@]1(C)CCCC(C)(C)[C@H]1CC3
- ent-copalyl diphosphate (MNXM720; chebi:58553), C20H33O7P2, charge -3, SMILES C=C1CC[C@@H]2C(C)(C)CCC[C@@]2(C)[C@@H]1CC/C(C)=C/COP(=O)([O-])OP(=O)([O-])[O-]
EC numbers: 4.2.3.185 (ent-atiserene synthase)

The same reaction in each source database:
- ModelSEED rxn43356: Copalyl diphosphate = PPi + H+ + ent-atiserene
